A KEGG ortholog group

## Pathways
* Two-component system (map02020)
* Biofilm formation - Pseudomonas aeruginosa (map02025)

The ortholog described above: chemotaxis-related protein WspB
KEGG ortholog K13488
Symbol: wspB

## Genes in model organisms
* Pseudomonas aeruginosa PAO1: PA3707

## Cross-references
* COG: COG0835

## References
* Guvener ZT and Harwood CS. Subcellular location characteristics of the Pseudomonas aeruginosa GGDEF protein, WspR, indicate that it produces cyclic-di-GMP in response to growth on surfaces. Mol Microbiol 66:1459-73 (2007) doi:10.1111/j.1365-2958.2007.06008.x
* Bantinaki E et al. Adaptive divergence in experimental populations of Pseudomonas fluorescens. III. Mutational origins of wrinkly spreader diversity. Genetics 176:441-53 (2007) doi:10.1534/genetics.106.069906
* Hickman JW et al. A chemosensory system that regulates biofilm formation through modulation of cyclic diguanylate levels. Proc Natl Acad Sci U S A 102:14422-7 (2005) doi:10.1073/pnas.0507170102
